# C1b-C5a:*-C6a:C1c+O1a-C1c+O5a
KEGG reaction class RC00129 (atom-type changes at the reaction centre, the different atoms and the matched atoms)

Substrate-product pairs
D-Glycerate / 2-Hydroxy-3-oxosuccinate

Reactions
D-Glycerate + NAD+ + CO2 <=> 2-Hydroxy-3-oxosuccinate + NADH + H+ (R01749)
D-Glycerate + NADP+ + CO2 <=> 2-Hydroxy-3-oxosuccinate + NADPH + H+ (R01750)

Pathways
Glyoxylate and dicarboxylate metabolism (rn00630)
Metabolic pathways (rn01100)
